Pathway figure: Transcriptional co-ordination between YAP1/Hippo and p53 family proteins in tumorigenesis or apoptosis
Paper: Reciprocal Crosstalk Between YAP1/Hippo Pathway and the p53 Family Proteins: Mechanisms and Outcomes in Cancer. Nitin Raj, et al. Front Cell Dev Biol. 2019;7:159. PMC6695833, F2
Text mining of the figure suggests these Homo sapiens genes: MDM2, YAP1, CDK1, CCNB1, PTPN14, PML, ACTL6A, TP53AIP1, WWC1, BAX

Caption: Transcriptional co-ordination between YAP1/Hippo and p53 family proteins in tumorigenesis or apoptosis. (A) YAP1 can directly bind to mutant p53 and induce a pro-tumorigenic transcriptional program (). (B) Super-tumor suppressor p5353.54, a stable p53 mutant due to its diminished ability to interact with MDM2, hyperactivates Ptpn14 expression that negatively regulates YAP1 in pancreatic cancer (). (C) p63 physically interacts with the chromatin-remodeling factor, ACTL6A, to suppress the expression of WWC1, a negative regulator of YAP1 nuclear translocation, which leads to tumorigenesis in head and neck cancer (). (D) YAP1 recruits factors such as PML and p300 to the p73 pro-apoptotic target gene promoters (; ).
